Possible Homo sapiens genes, matched automatically to the figure's text: MAPK12, ELK1, MAPK13, MAPK9, MAPK10, MAPK3, JUN, MAPK1, MAP2K1, MAPT, MAPK8, MAPK11, MAP2K2, MAPK14

Caption: Model of hyperphosphorylation of tau caused by the expression of a dominant-negative mutant form of PP2A Cα in transgenic mice. Our data suggest that hyperphosphorylation of tau at distinct phospho-epitopes is mediated not only directly by reduced PP2A activity toward tau, but also indirectly by the activation of the ERK and JNK pathway. As PP2A is a heterotrimeric protein which is formed by at least 20 different subunits, the different actions of PP2A may be mediated by distinct holoenzyme complexes of PP2A.
Paper: Activation of the ERK and JNK Signaling Pathways Caused by Neuron-Specific Inhibition of PP2A in Transgenic Mice. Stefan Kins, et al. Am J Pathol. 2003 Sep;163(3):833-843. PMC1868255, Figure 9
Pathway figure: Hyperphosphorylation of tau caused by the expression of a dominant-negative mutant form of PP2A CA in transgenic mice
